A drug

## Properties
Formula: C29H32Cl2N2O5S
Exact mass: 590.1409
Mol weight: 591.54

## Efficacy
Antithrombocytopenia, Thrombopoietin receptor agonist

## Diseases
Thrombocytopenia

## Targets
MPL (TPOR, CD110)

## Pathways of the targets
Cytokine-cytokine receptor interaction (hsa04060)
JAK-STAT signaling pathway (hsa04630)

## Metabolism
Enzyme: CYP4A11

## Class
Metabolizing enzyme substrate
DG02978  CYP4A11 substrate

The drug described above: Lusutrombopag (JAN/USAN/INN)
KEGG drug D10476
Also called: Mulpleta (TN)

## Classification
Anatomical Therapeutic Chemical (ATC) classification > B BLOOD AND BLOOD FORMING ORGANS > B02 ANTIHEMORRHAGICS > B02B VITAMIN K AND OTHER HEMOSTATICS > B02BX Other systemic hemostatics > B02BX07 Lusutrombopag
USP drug classification > Blood Products and Modifiers > Blood Products and Modifiers, Other > Lusutrombopag
Therapeutic category of drugs in Japan > 3  Agents affecting metabolism > 33  Blood and body fluid agents > 339  Miscellaneous > 3399  Others
Drug groups > Metabolizing enzyme substrate > DG02978  CYP4A11 substrate
Target-based classification of drugs > Signaling molecules and receptors > Cytokine receptors > CSF and other factor receptors > MPL (TPOR, CD110)
New drug approvals in the USA [br08319.html] > New molecular entities and new therapeutic biological products
New drug approvals in Europe [br08329.html] > European public assessment reports (EPAR) authorised medicine
New drug approvals in Japan [br08318.html] > Drugs with new active ingredients
New drug approvals in the USA, Europe and Japan [br08328.html] > Approval dates by FDA, EMA and PMDA
Drug metabolizing enzymes and transporters [br08309.html] > Drug metabolizing enzymes
Pharmacogenomic biomarkers [br08341.html] > Polymorphisms and mutations affecting drug response

## Comment
Therapeutic category: 3399
ATC code: B02BX07
Product: D10476<JP/US>

## Cross-references
CAS: 1110766-97-6
PubChem: 172232569
